CSNK1A1-CSNK1E-NR3C2 complex
Homo sapiens, CORUM

Co-immunoprecipitation experiments indicated that the mineralocorticoid receptor (MR) is located in a protein-protein complex with CK1alpha and CK1epsilon. Reporter gene assays with pharmacological inhibitors and MR constructs demonstrated that especially CK1epsilon acts as a positive modulator of GRE activity via the C-terminal MR domains CDEF. CK1 enhanced the binding affinity of aldosterone to the MR, facilitated nuclear translocation and DNA interaction of the MR, and led to expression changes of pathophysiologically relevant genes like Per-1 and Phlda1 (PMID:34847273).

Synonyms: CK1alpha-CK1epsilon-MR complex
Functions: regulation of DNA-templated transcription; nuclear receptor-mediated mineralocorticoid signaling pathway; cellular response to steroid hormone stimulus
Drugs: Using gene expression experiments, it was shown that (the non-FDA approved drug) aldosterone increases the activity of the CSNK1A1-CSNK1E-NR3C2 complex (PMID: 34847273)
Cell line: HEK cells
Purification: coimmunoprecipitation
Reference: PMID 34847273

Subunits (3):
- CSNK1A1 (casein kinase 1 alpha 1): Casein kinase I isoform alpha
- CSNK1E (casein kinase 1 epsilon): Casein kinase I isoform epsilon
- NR3C2 (nuclear receptor subfamily 3 group C member 2): Mineralocorticoid receptor
